A drug

## Properties
  Formula: C21H26N2OS2. C6H6O3S
  Exact mass: 544.1524
  Mol weight: 544.76

## Efficacy
  Antipsychotic

## Targets
  DRD2
  HTR2A

## Pathways of the targets
  Neuroactive ligand-receptor interaction (hsa04080)
  Serotonergic synapse (hsa04726)
  Dopaminergic synapse (hsa04728)

## Interactions
  Drug interaction

## Class
  Neuropsychiatric agent
  DG03200  Antipsychotic agent
  DG01905  Phenothiazine antipsychotics

The drug described above: Mesoridazine besylate (USP)
KEGG drug D00795
Also called: Serentil (TN)

## Classification
  Anatomical Therapeutic Chemical (ATC) classification > N NERVOUS SYSTEM > N05 PSYCHOLEPTICS > N05A ANTIPSYCHOTICS > N05AC Phenothiazines with piperidine structure > N05AC03 Mesoridazine
  Drug groups > Neuropsychiatric agent > DG03200  Antipsychotic agent > DG01905  Phenothiazine antipsychotics > DG00883  Mesoridazine
  Target-based classification of drugs > G Protein-coupled receptors > Rhodopsin family > Dopamine > DRD2
  Target-based classification of drugs > G Protein-coupled receptors > Rhodopsin family > Serotonin > HTR2A

## Comment
  Phenothiazine derivative
  ATC code: N05AC03
  Chemical structure group: DG00883

## Cross-references
  CAS: 32672-69-8
  PubChem: 7847860
  ChEBI: 6781
  LigandBox: D00795
  NIKKAJI: J244.599I
